# Carotid Artery Diseases
Organism: Homo sapiens
Source: DisGeNet, disease

Members (11):
1. AGT, APOE, CCL2, CD163, FASLG, GSTP1, HMOX1, MRAS, PLAU, PODXL, TP53